Pathway figure: Peroxisomes as redox-signaling nodes in intracellular communication and stress responses
Paper: Peroxisomes as redox-signaling nodes in intracellular communication and stress responses. Luisa M Sandalio, et al. Plant Physiol. 2021 May;186(1):22-35. PMC8154099, F2
Candidate Homo sapiens genes, from OCR of the figure and alias matching: ABCD1, PXN, HPR, AN

Caption: Oxygen and nitrogen reactive species metabolism in peroxisomes. A, Principal peroxisomal metabolic pathways associated with peroxisomal ROS and NO production. ROS are produced in metabolic pathways such as β-oxidation, photorespiration, ureides metabolism, and polyamine oxidation, and in a small electron transport chain associated with the membrane (peroxisomal membrane proteins, PMP18 and PMP29; ). NO is produced in peroxisomes by NOS-like (NOS-l) activity, although other sources, such as XOR, polyamine oxidation, and IBA metabolism, could also be involved. ROS, NO, and other RNS may leak out of the peroxisome (dashed arrows) and act as signal molecules that regulate cell metabolism and gene expression. B, Scheme of peroxisomal antioxidant defenses, RNS scavengers, and NAD(P)H supply. O2.− is regulated by SODs, while H2O2 is controlled by CAT, the ASC-GSH cycle, and GPx. Peroxynitrite (ONOO−) and GSNO are produced in peroxisomes by reaction of NO with O2.− and glutathione (GSH), respectively. GSNO can negatively regulate MDHAR and CAT through S-nitrosylation and nitration, and SOD may be regulated by nitration. SOD may indirectly control ONOO− by regulating O2.− levels. Uric acid acts as an ONOO− scavenger. NAD(P)H is supplied by the oxidative pentose phosphate pathway (G6PD; 6PGD), ICDH, MDH, and NUDIX19. 6PGD, 6 phosphogluconate dehydrogenase; AAT, amino acid translocator; AOC, allene oxide cyclase; AOS, allene oxide synthase; APX, ascorbate peroxidase; BADH, betaine aldehyde dehydrogenase; CAT, catalase; CuAO, copper amine oxidase1; DHAR, dehydroascorbate peroxidase; GOX1,2, glycolate oxidase1,2; G6PD, glucose-6-phosphate dehydrogenase; GGT, glutamate–glyoxylate aminotransferase; GlyT, glycerate–glycolate translocator; GR, glutathione reductase; GPx, glutathione peroxidase; H-Acyl-CoA, 3-hydroxyacyl-CoA; HPR, hydroxypyruvate reductase; IAA, indole-3-acetic acid; IBA, indole-3-butyric acid; IBR3, acyl-coA dehydrogenase/oxidase-like IBR3; ICDH, isocitrate dehydrogenase; KAT, L-3-ketoacyl-CoA-thiolase; LOX, lipoxygenase; MDH2, malate dehydrogenase; MDHAR, monodehydroascorbate peroxidase; MFP, multifunctional protein; OPCL1, OPC-8:0 CoA ligase1; NOS-l, NO synthase-like; NUDIX19, nudix hydrolase homolog 19; OPR3, OPDA reductase3; PAO3, polyamine oxidase3; PAO3/4, polyamine oxidase 3/4; PNC, peroxisomal ATP carrier; PXA1, peroxisomal ABC-transporter1; PXN, peroxisomal NAD carrier; SGT, serin–glyoxylate aminotransferase; UOX, urate oxidase.
